Organism: Streptococcus pneumoniae (strain ATCC BAA-255 / R6)

Regulator: Arginine repressor, gene argR (spr1889), UniProt P0A2Y3
  Location: Cytoplasm
  Function: Regulates arginine biosynthesis genes.

Sub-pathway: carbamoyl phosphate from bicarbonate
Step 1 of 1: Carbamoyl phosphate synthase small chain, gene carA (spr1154), UniProt P63734, EC 6.3.5.5
  hydrogencarbonate + L-glutamine + 2 ATP + H2O = carbamoyl phosphate + L-glutamate + 2 ADP + phosphate + 2 H(+) [RHEA:18633]
  L-glutamine + H2O = L-glutamate + NH4(+) [RHEA:15889]
  Function: Small subunit of the glutamine-dependent carbamoyl phosphate synthetase (CPSase). CPSase catalyzes the formation of carbamoyl phosphate from the ammonia moiety of glutamine, carbonate, and phosphate donated by ATP, constituting the first step of 2 biosynthetic pathways, one leading to arginine and/or urea and the other to pyrimidine nucleotides. The small subunit (glutamine amidotransferase) binds and cleaves glutamine to supply the large subunit with the substrate ammonia.
  Evidence for the pathway: by sequence model
Step 1 of 1: Carbamoyl phosphate synthase large chain, gene carB (spr1153), UniProt Q8CWR0, EC 6.3.4.16, 6.3.5.5
  hydrogencarbonate + L-glutamine + 2 ATP + H2O = carbamoyl phosphate + L-glutamate + 2 ADP + phosphate + 2 H(+) [RHEA:18633]
  hydrogencarbonate + NH4(+) + 2 ATP = carbamoyl phosphate + 2 ADP + phosphate + 2 H(+) [RHEA:18029]
  Cofactors: Mg(2+), Mn(2+)
  Function: Large subunit of the glutamine-dependent carbamoyl phosphate synthetase (CPSase). CPSase catalyzes the formation of carbamoyl phosphate from the ammonia moiety of glutamine, carbonate, and phosphate donated by ATP, constituting the first step of 2 biosynthetic pathways, one leading to arginine and/or urea and the other to pyrimidine nucleotides. The large subunit (synthetase) binds the substrates ammonia (free or transferred from glutamine from the small subunit), hydrogencarbonate and ATP and carries out an ATP-coupled ligase reaction, activating hydrogencarbonate by forming carboxy phosphate which reacts with ammonia to form carbamoyl phosphate.
  Evidence for the pathway: by sequence model

Sub-pathway: L-arginine from L-ornithine and carbamoyl phosphate
Step 2 of 3: Argininosuccinate synthase, gene argG (spr0102), UniProt Q8DRI5, EC 6.3.4.5
  L-citrulline + L-aspartate + ATP = 2-(N(omega)-L-arginino)succinate + AMP + diphosphate + H(+) [RHEA:10932]
  Location: Cytoplasm
  Evidence for the pathway: by sequence model
Step 3 of 3: Argininosuccinate lyase, gene argH (spr0103), UniProt Q8DRI4, EC 4.3.2.1
  2-(N(omega)-L-arginino)succinate = fumarate + L-arginine [RHEA:24020]
  Location: Cytoplasm
  Evidence for the pathway: by sequence model

Pathway: L-arginine biosynthesis (amino-acid biosynthesis) in Streptococcus pneumoniae (strain ATCC BAA-255 / R6).
